VPS33B: innate immunity interactions
Curated in InnateDB. Organism: Homo sapiens.

- APP physically associates with VPS33B (physical association). protein array, PMID 21832049